23S-rRNA-8-methyladenine2503 (cpd21939) in ModelSEED biochemistry

formula C11H13N5O10P2R2, charge -2; SMILES *OP(=O)([O-])OC[C@H]1O[C@@H](n2c(C)nc3c(N)ncnc32)[C@H](O)[C@@H]1OP(=O)([O-])O*

Synonyms: 8-methyladenine2503 in 23S rRNA; an 8-methyladenine in rRNA

MetaCyc 23S-rRNA-8-methyladenine2503, N8-Methyladenine-containing-rRNAs

Formed in:
- 2 S-Adenosyl-L-methionine + 23S-rRNA-adenine-2503 <=> S-Adenosyl-homocysteine + L-Methionine + 5'-Deoxyadenosine + 23S-rRNA-8-methyladenine2503 (rxn22928, EC 2.1.1.224)
- 2 S-Adenosyl-L-methionine + 23S-rRNA-adenine-2503 + 2 Reduced-2Fe-2S-Ferredoxins <=> S-Adenosyl-homocysteine + L-Methionine + 5'-Deoxyadenosine + 23S-rRNA-8-methyladenine2503 + 2 Oxidized-2Fe-2S-Ferredoxins (rxn46475, EC 2.1.1.224)